MNXR198741: reaction in the MetaNetX namespace

Reaction: FMNH2 + dibenzothiophene + O2 = dibenzothiophene 5-oxide + FMN + H(+) + H2O
Mass and charge balanced.
Compounds:
- FMNH2 (MNXM1107623; chebi:57618), C17H21N4O9P, charge -2, SMILES CC1=C(C)C=C2C(=C1)NC1=C(NC(=O)NC1=O)N2C[C@H](O)[C@H](O)[C@H](O)COP(=O)([O-])[O-]
- dibenzothiophene (MNXM17270; chebi:23681), C12H8S, charge 0, SMILES C1=CC=C2C(=C1)SC1=C2C=CC=C1
- O2 (MNXM735438; chebi:15379), O2, charge 0, SMILES O=O
- dibenzothiophene 5-oxide (MNXM11363; chebi:23683), C12H8OS, charge 0, SMILES O=S1C2=CC=CC=C2C2=CC=CC=C21
- FMN (MNXM1364148; chebi:58210), C17H18N4O9P, charge -3, SMILES CC1=C(C)C=C2C(=C1)N=C1C(=O)[N-]C(=O)N=C1N2C[C@H](O)[C@H](O)[C@H](O)COP(=O)([O-])[O-]
- H(+) (MNXM1; mnx:PROTON), H, charge 1, SMILES [H+]
- H2O (WATER; mnx:WATER), H2O, charge 0, SMILES [H]O[H]

The same reaction in each source database:
- MetaCyc RXN-621: dibenzothiophene + FMNH2 + dioxygen => dibenzothiophene-5-oxide + FMN + H2O + H+
- Rhea 49076: dibenzothiophene + FMNH2 + O2 = dibenzothiophene 5-oxide + FMN + H2O + H(+)
